UMP biosynthesis via salvage pathway in Staphylococcus aureus (strain N315)

Class: Pyrimidine metabolism

Sub-pathway: UMP from uracil
Step 1 of 1: Uracil phosphoribosyltransferase, gene upp (SA1914), UniProt P67396, EC 2.4.2.9
  UMP + diphosphate = 5-phospho-alpha-D-ribose 1-diphosphate + uracil [RHEA:13017]
  Cofactors: Mg(2+)
  Regulation: Allosterically activated by GTP.
  Function: Catalyzes the conversion of uracil and 5-phospho-alpha-D-ribose 1-diphosphate (PRPP) to UMP and diphosphate.
  Evidence for the pathway: by sequence model

Sub-pathway: UMP from uridine
Step 1 of 1: Uridine kinase, gene udk (SA1439), UniProt P67411, EC 2.7.1.48
  uridine + ATP = UMP + ADP + H(+) [RHEA:16825]
  cytidine + ATP = CMP + ADP + H(+) [RHEA:24674]
  Location: Cytoplasm
  Evidence for the pathway: by sequence model
